Cfl2 (MGI:MGI:101763)
Organism: Mus musculus
Type: Gene Ontology causal activity model

Annotated activities:
- Cfl2 acts causally upstream of or within actin filament organization [mutant phenotype: PMID 22343409]
- Cfl2 acts causally upstream of or within actin filament depolymerization [genetic interaction: PMID 24840128]
- Cfl2 acts causally upstream of or within sarcomere organization [mutant phenotype: PMID 22343409]
- Cfl2 acts causally upstream of or within muscle cell cellular homeostasis [mutant phenotype: PMID 22343409]